UraR regulon
Burkholderia cepacia AMMD, RegPrecise 3

Biological process: Pyrimidine utilization
Effector: Uracil
Regulator family: GntR/Others
Regulator locus tag: Bamb_1954
Regulog: UraR - Burkholderia
Regulator type: Transcription factor
Size: 7 genes in 1 operons
Method: comparative genomics reconstruction; positions are relative to the first gene's start codon

Regulated operons:
- uraR-pbuT-hyuE-COG0726-uraO-allC-allA. Sites: TTTGTCAACAAA at -190 (score 5.2); ATTGTTGACAAT at -47 (score 5.2). Genes: uraR (Bamb_1954): Predicted transcriptional regulator for pyrimidine utilization, GntR family; pbuT (Bamb_1953): Xanthine/uracil permease; hyuE (Bamb_1952): Hydantoin racemase (EC 5.1.99.-); COG0726 (Bamb_1951): putative polysaccharide deacetylase family protein; uraO (Bamb_1950): Urate oxidase (EC 1.7.3.3); allC (Bamb_1949): Allantoicase (EC 3.5.3.4); allA (Bamb_1948): Ureidoglycolate hydrolase (EC 3.5.3.19).
